Reaction: beta-D-fructose 1,6-bisphosphate = D-glyceraldehyde 3-phosphate + dihydroxyacetone phosphate
Mass and charge balanced.

The same reaction in each source database:
- KEGG: D-Fructose 1,6-bisphosphate <=> Glycerone phosphate + D-Glyceraldehyde 3-phosphate
- KEGG: beta-D-Fructose 1,6-bisphosphate <=> Glycerone phosphate + D-Glyceraldehyde 3-phosphate
- MetaCyc: beta-D-fructofuranose 1,6-bisphosphate <=> glycerone phosphate + D-glyceraldehyde 3-phosphate
- Rhea: beta-D-fructose 1,6-bisphosphate = D-glyceraldehyde 3-phosphate + dihydroxyacetone phosphate
- SABIO-RK: D-Fructose 1,6-bisphosphate = D-Glyceraldehyde 3-phosphate + Glycerone phosphate
- SABIO-RK: beta-D-Fructose 1,6-bisphosphate = D-Glyceraldehyde 3-phosphate + Glycerone phosphate
- ModelSEED: D-fructose-1,6-bisphosphate = Glycerone-phosphate + Glyceraldehyde3-phosphate
- ModelSEED: beta-D-Fructose 1,6-bisphosphate = Glycerone-phosphate + Glyceraldehyde3-phosphate
- ModelSEED: Glycerone-phosphate + Glyceraldehyde3-phosphate = D-fructose-1,6-bisphosphate
- VMH: D-Fructose 1,6-bisphosphate => Dihydroxyacetone phosphate + Glyceraldehyde 3-phosphate

Names: D-fructose-1,6-bisphosphate D-glyceraldehyde-3-phosphate-lyase (glycerone-phosphate-forming); beta-D-fructose-1,6-bisphosphate D-glyceraldehyde-3-phosphate-lyase (glycerone-phosphate-forming); D-Fructose-1,6-bisphosphate D-glyceraldehyde-3-phosphate-lyase; R01068; beta-D-fructose 1,6-bisphosphate D-glyceraldehyde-3-phosphate-lyase; fructose-bisphosphate aldolase; fructose-bisphosphate aldolase, putative; fructose-bisphosphatealdolase; 1,6-Diphosphofructose aldolase; Aldolase; D-fructose-1,6-bisphosphate D-glyceraldehyde-3-phosphate-lyase; Fructose-1,6-bisphosphate triosephosphate-lyase; R01070; SMALDO; diphosphofructose aldolase; fructoaldolase; fructose 1,6-diphosphate aldolase; fructose 1-monophosphate aldolase; fructose 1-phosphate aldolase; fructose diphosphate aldolase; fructose-1,6-bisphosphate triosephosphate-lyase; ketose 1-phosphate aldolase; phosphofructoaldolase; zymohexase; F16ALDOLASE-RXN.d; F16ALDOLASE-RXN.m; R_R01068N_p; F16ALDOLASE-RXN.e; tagatose-bisphosphate aldolase
EC numbers: 4.1.2.13 (fructose-bisphosphate aldolase); 4.1.2.40 (tagatose-bisphosphate aldolase)
Source identifiers: KEGG R01068, KEGG R01070, MetaCyc F16ALDOLASE-RXN, Rhea 14729, SABIO-RK 1338, SABIO-RK 3, ModelSEED rxn00786, ModelSEED rxn15116, ModelSEED rxn19683, ModelSEED rxn27851, ModelSEED rxn31335, ModelSEED rxn38097, VMH FBA
MetaNetX MNXR153519
